Relations of Homo sapiens 1-phosphatidyl-1D-myo-inositol(1-) in Recon X, through Pathway Commons
These relations were computed from reaction records, so a cited paper may support only one of the underlying steps.

1-phosphatidyl-1D-myo-inositol(1-) is produced from 1-phosphatidyl-1D-myo-inositol 3-phosphate(3-) [PMID 1655747, 7556092, 10224048, 11302699, 11676921, 11733541 and 17 more]; 1-phosphatidyl-1D-myo-inositol 4-phosphate(3-) [PMID 2425833, 7556092]; 1-phosphatidyl-1D-myo-inositol 5-phosphate(3-) [PMID 7556092, 9211928, 9367831, 10231032, 10358929, 11493657]; CDP-diacylglycerol(2-) [PMID 2425833, 9407135]; myo-inositol [PMID 2425833, 3135804, 9407135]; phosphatidate(2-) [PMID 3135804].
1-phosphatidyl-1D-myo-inositol(1-) is used to produce 1-phosphatidyl-1D-myo-inositol 3-phosphate(3-) [PMID 7556092, 7624799, 7628435, 7713498, 8246984, 8999962 and 12 more]; 1-phosphatidyl-1D-myo-inositol 4-phosphate(3-) [PMID 164238, 7556092, 8662589, 12324459, 12728269]; 1-phosphatidyl-1D-myo-inositol 5-phosphate(3-) [PMID 7556092, 9211928, 9367831, 9660759, 10231032, 10358929 and 4 more]; 1D-myo-inositol 1-phosphate(2-) [PMID 1644792, 2167438, 7607669, 7612006, 7633416, 7789993 and 16 more]; 6-(N-acetyl-alpha-D-glucosaminyl)-1-phosphatidyl-1D-myo-inositol(1-) [PMID 7680492, 8193350, 8407896, 8806613, 8900170, 9325057 and 8 more]; CDP-diacylglycerol(2-) [PMID 2425833]; UDP(3-) [PMID 7680492, 8193350, 8407896, 8806613, 8900170, 9325057 and 8 more]; diglyceride [PMID 1644792, 2167438, 7607669, 7612006, 7633416, 7789993 and 16 more]; myo-inositol [PMID 2425833, 3135804]; phosphatidate(2-) [PMID 3135804].
1-phosphatidyl-1D-myo-inositol(1-) reacts with UDP-N-acetyl-alpha-D-glucosamine(2-) [PMID 7680492, 8193350, 8407896, 8806613, 8900170, 9325057 and 8 more]; cytidine 5'-monophosphate(2-) [PMID 2425833]; hydrogenphosphate [PMID 7556092, 9367831].